# Glyoxylate cycle
KEGG module M00012
Class: Pathway modules > Carbohydrate metabolism > Other carbohydrate metabolism

## Reaction steps
(1) Acetyl-CoA + Oxaloacetate => Citrate. Citrate + CoA <=> Acetyl-CoA + H2O + Oxaloacetate (R00351, EC 2.3.3.1, 2.3.3.16, 2.3.3.3); catalysed by citrate synthase (CS, gltA, K01647), 2-methylcitrate synthase (prpC, K01659). Genes: human CS; budding yeast CIT2, CIT1, CIT3; Arabidopsis CSY3, ATCS, CSY1, CSY2, CSY5; E. coli gltA, prpC.
(2) Citrate => cis-Aconitate. Citrate <=> cis-Aconitate + H2O (R01325, EC 4.2.1.3); catalysed by aconitate hydratase (ACO, K01681), aconitate hydratase 2 / 2-methylisocitrate dehydratase (acnB, K01682), aconitate hydratase A / 2-methylisocitrate dehydratase (acnA, K27802). Genes: human ACO1, ACO2; budding yeast ACO1; Arabidopsis ACO3, ACO2, ACO1; E. coli acnB, acnA.
(3) cis-Aconitate => Isocitrate. Isocitrate <=> cis-Aconitate + H2O (R01900, EC 4.2.1.3); catalysed by aconitate hydratase (ACO, K01681), aconitate hydratase 2 / 2-methylisocitrate dehydratase (acnB, K01682), aconitate hydratase A / 2-methylisocitrate dehydratase (acnA, K27802). Genes: human ACO1, ACO2; budding yeast ACO1; Arabidopsis ACO3, ACO2, ACO1; E. coli acnB, acnA.
(4) Isocitrate => Glyoxylate. Isocitrate <=> Succinate + Glyoxylate (R00479, EC 4.1.3.1); catalysed by isocitrate/methylisocitrate lyase (ICL, aceA, K01637). Genes: budding yeast ICL1, ICL2; Arabidopsis ICL; E. coli aceA.
(5) Acetyl-CoA + Glyoxylate => (S)-Malate. (S)-Malate + CoA <=> Acetyl-CoA + H2O + Glyoxylate (R00472, EC 2.3.3.9); catalysed by malate synthase (aceB, glcB, K01638). Genes: budding yeast DAL7, MLS1; Arabidopsis MLS; E. coli glcB, aceB. Alternatively: L-Malyl-CoA <=> Acetyl-CoA + Glyoxylate (R00473, EC 4.1.3.24); then L-Malyl-CoA + H2O <=> (S)-Malate + CoA (R10612, EC 3.1.2.30); catalysed by bifunctional (S)-malyl-CoA lyase/thioesterase (aceB, K19282).
(6) (S)-Malate => Oxaloacetate. (S)-Malate + NAD+ <=> Oxaloacetate + NADH + H+ (R00342, EC 1.1.1.299, 1.1.1.37); catalysed by malate dehydrogenase (mdh, K00024), malate dehydrogenase (MDH1, K00025), malate dehydrogenase (MDH2, K00026). Genes: human MDH1, MDH2; budding yeast MDH3, MDH1, MDH2; Arabidopsis c-NAD-MDH1, c-NAD-MDH2, c-NAD-MDH3, mMDH1, PMDH1, mMDH2, MDH, PMDH2; E. coli mdh.

## Required orthologs, block by block
(1) citrate synthase (CS, gltA, K01647) or 2-methylcitrate synthase (prpC, K01659)
(2) aconitate hydratase (ACO, K01681) or aconitate hydratase A / 2-methylisocitrate dehydratase (acnA, K27802) or aconitate hydratase 2 / 2-methylisocitrate dehydratase (acnB, K01682)
(3) isocitrate/methylisocitrate lyase (ICL, aceA, K01637)
(4) malate synthase (aceB, glcB, K01638) or bifunctional (S)-malyl-CoA lyase/thioesterase (aceB, K19282)
(5) malate dehydrogenase (MDH2, K00026) or malate dehydrogenase (MDH1, K00025) or malate dehydrogenase (mdh, K00024)

## Logical definition
(K01647,K01659) (K01681,K27802,K01682) K01637 (K01638,K19282) (K00026,K00025,K00024)

## Organisms with the complete set
* 4239 genomes: Bacteria 3802, Fungi 189, Plants 163, Archaea 58, Other 15, Protists 8, Animals 4
* Including Caenorhabditis elegans (nematode), Saccharomyces cerevisiae (budding yeast), Arabidopsis thaliana (thale cress), Escherichia coli K-12 MG1655

## Pathways
* Glyoxylate and dicarboxylate metabolism (map00630)
* Metabolic pathways (map01100)
* Biosynthesis of secondary metabolites (map01110)
* Carbon metabolism (map01200)
